Caption: Pathway 1 shows the rearrangement when silicates are present in solution. Pathway 2 shows the rearrangement following replacement with fresh water at 1 h 30 min.
Paper: Kinetics and Mechanism of the Hydrolysis and Rearrangement Processes within the Assembly–Disassembly–Organization–Reassembly Synthesis of Zeolites. Susan E. Henkelis, et al. J Am Chem Soc. 2019 Mar 13;141(10):4453-4459. PMC6515985, S6
Pathway figure: Kinetics and Mechanism of the Hydrolysis and Rearrangement Processes within the Assembly–Disassembly–Organization–Reassembly Synthesis of Zeolites
